MNXR197317: Uridine:phosphate alpha-D-ribosyltransferase

Reaction: uridine (MNXM1103104) + phosphate (MNXM9) = alpha-D-ribose 1-phosphate (MNXM1103205) + Uracil (MNXM1368457)
Mass and charge balanced.
EC numbers: 2.4.2.2 (pyrimidine-nucleoside phosphorylase); 2.4.2.3 (uridine phosphorylase)

The same reaction in each source database:
- ModelSEED rxn01366 (Uridine:phosphate alpha-D-ribosyltransferase; R01876; UPH; UPase; UrdPase; Uridine:orthophosphate ribosyltransferase; pyrimidine phosphorylase; pyrimidine-nucleoside phosphorylase (uracil); uridine phosphorylase; uridine:phosphate alpha-D-ribosyltransferase): Phosphate + Uridine = Uracil + Ribose 1-phosphate
